Thomas2014 - The effect of aspirin resistance on platelet metabolism (constraint-based modelling) (BioModels MODEL1401290000): Pyrimidine Catabolism
Organism: an unnamed organism
8 reactions and 7 genes.

1. dihydropyrimidinase (5,6-dihydrouracil), EC 3.5.2.2
   H2O cytosol + 5,6-dihydrouracil cytosol -> N-Carbamoyl-beta-alanine cytosol + H+ cytosol  (cytosol)
   Genes: 1808

2. b-ureidopropionase, EC 3.5.1.6
   N-Carbamoyl-beta-alanine cytosol + 2 H+ cytosol + H2O cytosol -> beta-Alanine cytosol + Ammonium cytosol + CO2 cytosol  (cytosol)
   Genes: 51733

3. dihydrouracil dehydrogenase (NADP), EC 1.3.1.2
   Nicotinamide adenine dinucleotide phosphate cytosol + 5,6-dihydrouracil cytosol <-> H+ cytosol + Nicotinamide adenine dinucleotide phosphate - reduced cytosol + Uracil cytosol  (cytosol)
   Genes: 1806

4. pyrimidine-nucleoside phosphorylase (uracil), EC 2.4.2.2, 2.4.2.3
   Uridine cytosol + Phosphate cytosol <-> Uracil cytosol + alpha-D-Ribose 1-phosphate cytosol  (cytosol)
   Genes: 7378 or 151531

5. 5'-nucleotidase (UMP), EC 3.1.3.5
   H2O cytosol + UMP cytosol -> Phosphate cytosol + Uridine cytosol  (cytosol)
   Genes: 51251

6. thymidine phosphorylase, EC 2.4.2.2, 2.4.2.4
   Phosphate cytosol + Thymidine cytosol <-> 2-Deoxy-D-ribose 1-phosphate cytosol + Thymine cytosol  (cytosol)
   Genes: 1890

7. 2-deoxy-D-ribose 1-phosphate phosphorylase
   H2O cytosol + 2-Deoxy-D-ribose 1-phosphate cytosol -> Deoxyribose cytosol + Phosphate cytosol  (cytosol)

8. 5'-nucleotidase (CMP), EC 3.1.3.5, 3.1.3.91
   CMP cytosol + H2O cytosol -> Phosphate cytosol + Cytidine cytosol  (cytosol)
   Genes: 51251